NAGS (Homo sapiens): relations recorded in Comparative Toxicogenomics Database

NAGS is affected by aflatoxin B1 [PMID 27153756, 30157460]; azathioprine [PMID 22623647]; benzo[a]pyrene [PMID 26238291, 27901495]; birabresib [PMID 35486664]; bisphenol A [PMID 30903817]; butanal [PMID 26079696]; cisplatin [PMID 27392435]; copper(II) sulfate [PMID 19549813]; cyclosporin A [PMID 20106945, 21632981, 25562108, 27989131]; entinostat [PMID 27188386]; iron dichloride [PMID 35984750]; methylarsonous acid [PMID 23487506]; paracetamol [PMID 25704631]; quercetin [PMID 21632981]; sunitinib [PMID 31533062]; temozolomide [PMID 31758290]; tris(2-butoxyethyl) phosphate [PMID 29024780]; urethane [PMID 28818685]; valproic acid [PMID 17963808, 19101580, 24935251, 25979313, 29154799].